MNXR204733: reaction in the MetaNetX namespace

Reaction: (4,7)-Decadienoyl-CoA + O2 = 2,4,7-decatrienoylcoa + 4 H(+) + H2O2
Mass and charge balanced.
Compounds:
- (4,7)-Decadienoyl-CoA (MNXM1554002; hmdb:HMDB0300901), C31H50N7O17P3S, charge 0, SMILES CCC=CCC=CCCC(=O)SCCNC(=O)CCNC(=O)C(O)C(C)(C)COP(=O)(O)OP(=O)(O)OCC1OC(N2C=NC3=C(N)N=CN=C32)C(O)C1OP(=O)(O)O
- O2 (MNXM735438; chebi:15379), O2, charge 0, SMILES O=O
- 2,4,7-decatrienoylcoa (MNXM1560584; vmhM:dectricoa), C31H44N7O17P3S, charge -4, SMILES CC/C=C/C/C=C/C=C/C(=O)SCCN=C([O-])CCN=C([O-])[C@@H](O)C(C)(C)COP(=O)(O)OP(=O)(O)OC[C@@H]1O[C@H](N2C=NC3=C(N)N=CN=C32)[C@@H](O)[C@H]1OP(=O)([O-])[O-]
- H(+) (MNXM1; mnx:PROTON), H, charge 1, SMILES [H+]
- H2O2 (MNXM732620; chebi:16240), H2O2, charge 0, SMILES [H]OO[H]

The same reaction in each source database:
- VMH FAOXC102C103x: O2 + 4,7-decadienoylcoa => Hydrogen peroxide + 2,4,7-decatrienoylcoa
